# Multiple congenital anomalies-hypotonia-seizures syndrome
KEGG disease H01486
Category: Inherited metabolic disorder

The Multiple Congenital Anomalies-Hypotonia-Seizures Syndrome (MCAHS) comprises three phenotypes caused by mutations in PIGN, PIGA and PIGT respectively. PIGN and PIGT mutations lead to autosomal recessive disorders whereas PIGA deficiency causes an X-linked lethal disorder. Clinical features are variable dependent on genotypes, often include (neonatal) hypotonia, seizures, various anomalies involving nervous system structural malformations, delayed or lack of psychomotor development, and various congenial organ anomalies.

Genes
  (MCAHS1) PIGN (phosphatidylinositol glycan anchor biosynthesis class N)
  (MCAHS2) PIGA (phosphatidylinositol glycan anchor biosynthesis class A)
  (MCAHS3) PIGT (phosphatidylinositol glycan anchor biosynthesis class T)
  (MCAHS4) PIGQ (phosphatidylinositol glycan anchor biosynthesis class Q)

Pathways
  Glycosylphosphatidylinositol (GPI)-anchor biosynthesis (hsa00563)

Networks
  GPI-anchor biosynthesis (nt06018)

Parent group
  Inherited glycosylphosphatidylinositol deficiencies

Classification
  Human diseases in ICD-11 classification > 05 Endocrine, nutritional or metabolic diseases > Metabolic disorders > Inborn errors of metabolism > 5C54  Inborn errors of glycosylation or other specified protein modification
  Pathway-based classification of diseases > Glycan/glycoprotein metabolism > nt06018  GPI-anchor biosynthesis

Cross-references
  ICD-11: 5C54
  ICD-10: Q87.8
  OMIM: 614080 300868 615398 618548

References
  Jezela-Stanek A et al. Congenital disorder of glycosylphosphatidylinositol (GPI)-anchor biosynthesis--The phenotype of two patients with novel mutations in the PIGN and  PGAP2 genes. Eur J Paediatr Neurol 20:462-73 (2016) doi:10.1016/j.ejpn.2016.01.007
  van der Crabben SN et al. Expanding the spectrum of phenotypes associated with germline PIGA mutations: a child with developmental delay, accelerated linear growth, facial dysmorphisms, elevated alkaline phosphatase, and progressive CNS abnormalities. Am J Med Genet A 164A:29-35 (2014) doi:10.1002/ajmg.a.36184
  Kvarnung M et al. A novel intellectual disability syndrome caused by GPI anchor deficiency due to homozygous mutations in PIGT. J Med Genet 50:521-8 (2013) doi:10.1136/jmedgenet-2013-101654
  Starr LJ et al. PIGQ glycosylphosphatidylinositol-anchored protein deficiency: Characterizing the phenotype. Am J Med Genet A 179:1270-1275 (2019) doi:10.1002/ajmg.a.61185
